CDP-diacylglycerol biosynthesis in Haemophilus influenzae (strain PittGG)

Class: Phospholipid metabolism

Sub-pathway: CDP-diacylglycerol from sn-glycerol 3-phosphate
Step 1 of 3: Glycerol-3-phosphate acyltransferase, gene plsB (CGSHiGG_07235), UniProt A5UHQ2, EC 2.3.1.15
  sn-glycerol 3-phosphate + an acyl-CoA = a 1-acyl-sn-glycero-3-phosphate + CoA [RHEA:15325]
  Location: Cell inner membrane; Peripheral membrane protein; Cytoplasmic side
  Evidence for the pathway: by sequence model
